Solute carrier family 2, facilitated glucose transporter member 4 (SLC2A4, UniProt P14672)

Organism: Homo sapiens

Function
Insulin-regulated facilitative glucose transporter.

Transport
D-Glucose: Blood Vessel => Muscle, Myocyte, Cytoplasm; transporter in Muscle, Myocyte, Cell Membrane
D-Glucose: Extracellular Space => Cytosol; transporter in Cell Membrane
Arsenate: Extracellular Space <=> Cytoplasm (Diffusion); transporter in Cell Membrane

Regulation
PI3K activates (+) Solute carrier family 2, facilitated glucose transporter member 4
D-Glucose activates (+) Solute carrier family 2, facilitated glucose transporter member 4